# HAX-1-XIAP complex

Organism: Homo sapiens
Source: CORUM
Cell line: HEK 293T cells, Bosc 23 cells
Purification: anti tag coimmunoprecipitation
Reference: PMID 20171186

The formation of the HAX-1–XIAP complex inhibits apoptosis by enhancing the stability of XIAP against proteosomal degradation.

Subunits (2):
- HAX1 (HCLS1 associated protein X-1): HCLS1-associated protein X-1
- XIAP (X-linked inhibitor of apoptosis): E3 ubiquitin-protein ligase XIAP

Functions: apoptotic process; negative regulation of protein polyubiquitination
